BeKm-1 toxin
Homo sapiens, Comparative Toxicogenomics Database, MeSH C425305

BeKm-1 toxin results in decreased activity of protein:
- KCNH2 (PMID 21158687)
